Complex: Parvulin-associated pre-rRNP complex
Species: Mus musculus
Database: CORUM
Description: The authors propose that the hParvulin-associating rRNP complexes isolated represent those formed during postmitotic nucleolar reformation before rDNA transcription or premitotic nucleolar disassembly. Since human and mouse cell lines were investigated, not all of the identified protein are from mouse.
Synonyms: Parvulin-associated preribosomal ribonucleoprotein complex
Functions: ribosome biogenesis; nucleus
Purification: anti tag coimmunoprecipitation;  mass spectrometry studies of complexes
Reference: PMID 11960984

Subunits (62):
- Rrs1 (ribosome biogenesis regulator 1): Ribosome biogenesis regulatory protein homolog
- Pes1 (pescadillo ribosomal biogenesis factor 1): Pescadillo homolog
- Rpl14 (ribosomal protein L14): 60S ribosomal protein L14
- Ftsj3 (FtsJ RNA 2'-O-methyltransferase 3): pre-rRNA processing protein FTSJ3 
- Pin4 (peptidyl-prolyl cis/trans isomerase, NIMA-interacting, 4 (parvulin)): Peptidyl-prolyl cis-trans isomerase NIMA-interacting 4
- Gnl2 (guanine nucleotide binding protein nucleolar 2): Nucleolar GTP-binding protein 2
- Tubb5 (tubulin, beta 5 class I): Tubulin beta-5 chain
- Cebpz (CCAAT/enhancer binding protein zeta): CCAAT/enhancer-binding protein zeta 
- Mnd1 (meiotic nuclear divisions 1): Meiotic nuclear division protein 1 homolog
- Rpl7a (ribosomal protein L7A): 60S ribosomal protein L7a 
- Nop2 (NOP2 nucleolar protein): Probable 28S rRNA 
- Rpl4 (ribosomal protein L4): 60S ribosomal protein L4
- Ddx5 (DEAD box helicase 5): Probable ATP-dependent RNA helicase DDX5 
- Dhx15 (DEAH-box helicase 15): Pre-mRNA-splicing factor ATP-dependent RNA helicase DHX15
- Ebna1bp2 (EBNA1 binding protein 2): Probable rRNA-processing protein EBP2
- Rpl3 (ribosomal protein L3): 60S ribosomal protein L3 
- Rpl15 (ribosomal protein L15): 60S ribosomal protein L15
- Rplp0 (ribosomal protein lateral stalk subunit P0): 60S acidic ribosomal protein P0 
- Rps6 (ribosomal protein S6): 40S ribosomal protein S6 
- Rsl1d1 (ribosomal L1 domain containing 1): Ribosomal L1 domain-containing protein 1 
- Ddx18 (DEAD box helicase 18): ATP-dependent RNA helicase DDX18 
- Nop56 (NOP56 ribonucleoprotein): Nucleolar protein 56 
- Rps3a1 (ribosomal protein S3A1): 40S ribosomal protein S3a 
- Rpl7 (ribosomal protein L7): 60S ribosomal protein L7
- Cdk11b (cyclin dependent kinase 11B): Cyclin-dependent kinase 11B 
- Ddx24 (DEAD box helicase 24): ATP-dependent RNA helicase DDX24 
- Mybbp1a (MYB binding protein (P160) 1a): Myb-binding protein 1A 
- Nucleolin (nucleolin multifunctional protein): Nucleolin
- Bop1 (block of proliferation 1): Ribosome biogenesis protein BOP1 
- Tuba1b (tubulin, alpha 1B): Tubulin alpha-1B chain 
- Rpl21 (ribosomal protein L21): 60S ribosomal protein L21
- Rpl18 (ribosomal protein L18): 60S ribosomal protein L18
- Rpl10a (ribosomal protein L10A): 60S ribosomal protein L10a
- Rps4x (ribosomal protein S4, X-linked): 40S ribosomal protein S4, X isoform
- Eef1g (eukaryotic translation elongation factor 1 gamma): Elongation factor 1-gamma 
- Rpl26 (ribosomal protein L26): 60S ribosomal protein L26 
- Wdr12 (WD repeat domain 12): Ribosome biogenesis protein WDR12 
- Rpl10 (ribosomal protein L10): 60S ribosomal protein L10
- Nop58 (NOP58 ribonucleoprotein): Nucleolar protein 58 
- Rpf2 (ribosome production factor 2 homolog): Ribosome production factor 2 homolog 
- Nifk (nucleolar protein interacting with the FHA domain of MKI67): MKI67 FHA domain-interacting nucleolar phosphoprotein 
- Ddx21 (DExD box helicase 21): Nucleolar RNA helicase 2 
- Rps9 (ribosomal protein S9): 40S ribosomal protein S9
- Rpl19 (ribosomal protein L19): 60S ribosomal protein L19
- Ddx56 (DEAD box helicase 56): Probable ATP-dependent RNA helicase DDX56 
- Rpl18a (ribosomal protein L18A): 60S ribosomal protein L18a
- Mrto4 (mRNA turnover 4, ribosome maturation factor): mRNA turnover protein 4 homolog 
- Rps8 (ribosomal protein S8): 40S ribosomal protein S8
- Rbm28 (RNA binding motif protein 28): RNA-binding protein 28 
- Rpl6 (ribosomal protein L6): 60S ribosomal protein L6 
- Fn1 (fibronectin 1): Fibronectin 
- Fbl (fibrillarin): rRNA 2'-O-methyltransferase fibrillarin 
- Ddx27 (DEAD box helicase 27): Probable ATP-dependent RNA helicase DDX27 
- Rpl13 (ribosomal protein L13): 60S ribosomal protein L13 
- Rpl5 (ribosomal protein L5): 60S ribosomal protein L5
- Drc4 (dynein regulatory complex subunit 4): Growth arrest-specific protein 8 
- Tpx2 (TPX2, microtubule-associated): Targeting protein for Xklp2 
- Rrp1 (ribosomal RNA processing 1): Ribosomal RNA processing protein 1 homolog A 
- Rpl13a (ribosomal protein L13A): 60S ribosomal protein L13a 
- Gtpbp4 (GTP binding protein 4): Nucleolar GTP-binding protein 1 
- Rpl8 (ribosomal protein L8): 60S ribosomal protein L8
- Rps3 (ribosomal protein S3): 40S ribosomal protein S3
